Complex: MEKK2-MEK5alpha complex
Species: Mus musculus
Database: CORUM
Functions: regulation of ERK5 cascade
Cell line: MEF cells
Purification: affinity chromatography technologies
Reference: PMID 16260599

Subunits (2):
- Map3k2 (mitogen-activated protein kinase kinase kinase 2): Mitogen-activated protein kinase kinase kinase 2
- Map2k5 (mitogen-activated protein kinase kinase 5): Dual specificity mitogen-activated protein kinase kinase 5
